Flavonoid pathway
Organism: Arabidopsis thaliana. WikiPathways WP3620.
Classified as: classic metabolic pathway; flavonoid biosynthetic pathway

Pathway describing the flavonoid biosynthesis. It includes metabolites like quercetin, naringenin, and kaempferol.

Interactions:
- p-Coumaroyl-CoA is converted to Naringenin chalcone (catalysed by CHS; KEGG Reaction R01613)
- Naringenin chalcone is converted to Naringenin (catalysed by CHI; KEGG Reaction R02446)
- Naringenin is converted to Dihydrokaempferol (KEGG Reaction R02444)
- Naringenin is converted to Apigenin (KEGG Reaction R02445)
- Naringenin is converted to Naringenin 4'-O-glucoside (KEGG Reaction R08006)
- Naringenin is converted to Prunin (KEGG Reaction R02897)
- Naringenin is converted to Eriodictyol (KEGG Reaction R02442)
- Dihydrokaempferol is converted to Kaempferol (KEGG Reaction R03126)
- Dihydrokaempferol is converted to Leucopelargonidin (KEGG Reaction R03123)
- Dihydrokaempferol is converted to Dihydroquercetin (KEGG Reaction R03124)
- Kaempferol is converted to K 7-Glc
- Kaempferol is converted to K 3-Rha (KEGG Reaction R09802)
- Kaempferol is converted to K 3-Gal (KEGG Reaction R06808)
- Kaempferol is converted to K 3-Ara
- Kaempferol is converted to K 3-Glc (KEGG Reaction R06611)
- Kaempferol is converted to Quercetin (KEGG Reaction R06538)
- K 7-Glc is converted to K 7-(2'-Rha)Glc
- K 7-Glc is converted to K 3-Rha-7-Glc
- K 3-Rha is converted to K 3-Rha-7-Glc
- K 3-Rha is converted to K 3-Rha-7-Rha
- K 3-Gal is converted to K 3-Gal-7-Rha
- K 3-Gal is converted to K 3-(6'-Rha)Gal
- K 3-(6'-Rha)Gal is converted to K 3-(6'-(2''-Rha)Rha)Gal
- K 3-Ara is converted to K 3-Ara-7-Rha
- K 3-Glc is converted to K 3-(6'-Cou)Glc
- K 3-Glc is converted to K 3-Glc-7-Glc
- K 3-Glc is converted to K 3-(6'-Rha)Glc
- K 3-Glc is converted to K 3-(6'-Glu)Glu
- K 3-Glc is converted to K 3-(2'-Rha)Glc
- K 3-Glc is converted to K 3-Glc-7-Rha
- K 3-(6'-Glu)Glu is converted to K 3-(6'-Glu)Glu-7-Rha
- K 3-(2'-Rha)Glc is converted to K 3-(2'-Rha)Glc-7-Rha
- K 3-Glc-7-Rha is converted to K 3-(6'-Glu)Glu-7-Rha
- K 3-Glc-7-Rha is converted to K 3-(2'-Rha)Glc-7-Rha
- Quercetin is converted to 3-O-Methylquercetin (KEGG Reaction R02157)
- Quercetin is converted to Q 7-Glc
- Quercetin is converted to Q 3-Ara
- Quercetin is converted to Q 3-Rha (KEGG Reaction R09803)
- Quercetin is converted to Q 3-Glc (KEGG Reaction R02158)
- Quercetin is converted to Isorhamnetin
- Q 3-Ara is converted to Q 3-Ara-7-Rha
- Q 3-Rha is converted to Q 3-Rha-7-Rha
- Q 3-Rha is converted to Q 3-Rha-7-Glc (KEGG Reaction R09804)
- Q 3-Glc is converted to Q 3-Glc-7-Glc
- Q 3-Glc is converted to Q 3-(2'-Rha)Glc
- Q 3-Glc is converted to Q 3-(6'-Rha)Glc (KEGG Reaction R04900)
- Q 3-Glc is converted to Q 3-Glc-7-Rha
- Q 3-(2'-Rha)Glc is converted to Q 3-(2'-Rha)Glc-7-Glc
- Q 3-(6'-Rha)Glc is converted to Q 3-(6'-Rha)Glc-7-Rha
- Q 3-Glc-7-Rha is converted to Q 3-(2'-Rha)Glc-7-Glc
- Q 3-Glc-7-Rha is converted to Q 3-(6'-Rha)Glc-7-Rha
- Isorhamnetin is converted to I 3-Glc
- Isorhamnetin is converted to I 3-Rha
- Isorhamnetin is converted to I 3-Ara
- I 3-Glc is converted to I 3-(6'-Rha)Glc
- I 3-Glc is converted to I 3-(2''Rha)Glc
- I 3-Glc is converted to I 3-Glc-7-Rha
- I 3-(2''Rha)Glc is converted to I 3-(2'-Rha)Glc-7-Rha
- I 3-Glc-7-Rha is converted to I 3-(2'-Rha)Glc-7-Rha
- I 3-Rha is converted to I 3-Rha-7-Glc
- I 3-Rha is converted to I 3-Rha-7-Rha
- I 3-Ara is converted to I 3-Ara-7-Rha
- Leucopelargonidin is converted to Afzelechin (KEGG Reaction R06615)
- Leucopelargonidin is converted to Pelargonidin (KEGG Reaction R04276)
- Pelargonidin is converted to Epiafzelechin (KEGG Reaction R06541)
- Dihydroquercetin is converted to Quercetin (KEGG Reaction R02160)
- Dihydroquercetin is converted to Leucocyanidin (KEGG Reaction R03636)
- Leucocyanidin is converted to Catechin (KEGG Reaction R06532)
- Leucocyanidin is converted to Cyanidin (KEGG Reaction R05036)
- Cyanidin is converted to C 3-Glc (KEGG Reaction R06535)
- Cyanidin is converted to (+)-epicatechin (KEGG Reaction R06542)
- C 3-Glc is converted to Cyanidin 3-sophoroside (KEGG Reaction R07878)
- C 3-Glc is converted to C 3-(6'-Cou)Glc (KEGG Reaction R06544)
- C 3-Glc is converted to C 3-Glc-5-Glc (KEGG Reaction R06545)
- C 3-Glc is converted to C 3-Glc-2'-Xyl (KEGG Reaction R10291)
- C 3-(6'-Cou)Glc is converted to C 3-(2'-Xyl-6'-Cou)Glc
- C 3-(6'-Cou)Glc is converted to C 3-(6'-Cou)Glc-5-Glc (KEGG Reaction R06547)
- C 3-(2'-Xyl-6'-Cou)Glc is converted to A3
- A3 is converted to A6
- A3 is converted to A7
- A6 is converted to A10
- A6 is converted to A8
- A8 is converted to A11
- A7 is converted to A10
- A7 is converted to A9
- A9 is converted to A11
- C 3-(6'-Cou)Glc-5-Glc is converted to A3
- C 3-(6'-Cou)Glc-5-Glc is converted to C 3-(6'-Cou)Glc-5-(6'-Mal)Glc (KEGG Reaction R07910)
- C 3-(6'-Cou)Glc-5-(6'-Mal)Glc is converted to A5
- A5 is converted to A8
- A5 is converted to A9
- C 3-Glc-2'-Xyl is converted to C 3-(2'-Xyl-6'-Cou)Glc
- C 3-Glc-2'-Xyl is converted to A1 (KEGG Reaction R10294)
- A1 is converted to A3
- A1 is converted to A4
- A1 is converted to A2
- A4 is converted to A7
- A2 is converted to A5
- (+)-epicatechin is converted to Procyanidin B2
- Procyanidin B2 is converted to Procyanidin C1
- Procyanidin C1 is converted to Cinnamtannin A1
- Cinnamtannin A1 is converted to [Epicatechin-(4beta->8)]4-epicatechin
- [Epicatechin-(4beta->8)]4-epicatechin is converted to Epicatechin-(4beta->8)5-epicatechin
- Epicatechin-(4beta->8)5-epicatechin is converted to epicatechin heptamer
- Apigenin is converted to Scutellarein
- Apigenin is converted to Genkwanin
- Apigenin is converted to Cosmosiin (KEGG Reaction R03574)
- Apigenin is converted to Acacetin (KEGG Reaction R03571)
- Apigenin is converted to Luteolin (KEGG Reaction R06537)
- Scutellarein is converted to Scutellarein 7-glucuronide
- Genkwanin is converted to 5,7-Dimethoxyapigenin
- Genkwanin is converted to Apigenin 7,4'-dimethyl ether
- Cosmosiin is converted to Apigenin 7-rutinoside
- Acacetin is converted to Apigenin 7,4'-dimethyl ether
- Luteolin is converted to 6-Hydroxluteolin
- Luteolin is converted to Luteolin 4'-glucoside
- Luteolin is converted to 4'-Methylluteolin
- Luteolin is converted to Luteolin 7-glucoside (KEGG Reaction R03588)
- 6-Hydroxluteolin is converted to 6-Methoxyluteolin
- Luteolin 4'-glucoside is converted to Luteolin 4',7-diglucoside
- 4'-Methylluteolin is converted to Diosmetin 7-glucoside
- Diosmetin 7-glucoside is converted to Diosmetin 7-neohesperidoside
- Diosmetin 7-glucoside is converted to Diosmetin 7-rutinoside
- Luteolin 7-glucoside is converted to Luteolin 5,7-diglucoside
- Luteolin 7-glucoside is converted to Luteolin 4',7-diglucoside
- Luteolin 7-glucoside is converted to Luteolin 3',7-diglucoside
- Prunin is converted to Naringin (KEGG Reaction R06820)
- Eriodictyol is converted to Dihydroquercetin (KEGG Reaction R03640)
- Eriodictyol is converted to Luteolin (KEGG Reaction R03590)
- Eriodictyol is converted to Hesperetin
- Eriodictyol is converted to Homoeriodictyol
- Hesperetin is converted to Hesperetin 7-glucoside (KEGG Reaction R08021)
- Hesperetin 7-glucoside is converted to Hesperidin
- Hesperetin 7-glucoside is converted to Hesperetin 7-neohesperidoside (KEGG Reaction R08022)

Genes and proteins (2): CHS, CHI

Metabolites: Prunin (KNApSAcK C00000998), Naringin (KNApSAcK C00000983), Naringenin 4'-O-glucoside (KNApSAcK C00008208), p-Coumaroyl-CoA (KEGG Compound C00223), Naringenin chalcone (KEGG Compound C06561), Naringenin (KNApSAcK C00000982), Diosmetin 7-neohesperidoside (KNApSAcK C00004508), 6-Methoxyluteolin (KNApSAcK C00003885), Diosmetin 7-rutinoside (KNApSAcK C00004362), Eriodictyol (KNApSAcK C00000960), Genkwanin (KNApSAcK C00001043), Luteolin (KNApSAcK C00000674), Hesperetin 7-glucoside (KNApSAcK C00008297), Apigenin (KNApSAcK C00003817), Luteolin 5,7-diglucoside, Scutellarein (KNApSAcK C00003834), Apigenin 7,4'-dimethyl ether (KNApSAcK C00001016), Luteolin 3',7-diglucoside (KNApSAcK C00004290), Apigenin 7-rutinoside (KNApSAcK C00004156), Luteolin 4'-glucoside (KNApSAcK C00004276), 6-Hydroxluteolin (KNApSAcK C00003884), Diosmetin 7-glucoside (KNApSAcK C00004357), Homoeriodictyol (KNApSAcK C00000969), Luteolin 4',7-diglucoside (KNApSAcK C00004294), Hesperetin 7-neohesperidoside (KNApSAcK C00000987), Luteolin 7-glucoside (KNApSAcK C00004266), Hesperetin (KNApSAcK C00000968), Hesperidin (KNApSAcK C00000970), Cosmosiin (KNApSAcK C00001017), 5,7-Dimethoxyapigenin (PubChem-compound 161172), Scutellarein 7-glucuronide (KNApSAcK C00004221), 4'-Methylluteolin (KNApSAcK C00001036), Acacetin (KNApSAcK C00003820), Dihydroquercetin (KNApSAcK C00000677), Catechin (KNApSAcK C00000947), Dihydrokaempferol (KEGG Compound C00974), Leucocyanidin (KNApSAcK C00007235), Pelargonidin (KNApSAcK C00007232), Epiafzelechin (KNApSAcK C00008805), Leucopelargonidin (KNApSAcK C00020638), Afzelechin (KNApSAcK C00000937), Cyanidin (KEGG Compound C05905), C 3-(6'-Cou)Glc (KNApSAcK C00006800), A1 (KNApSAcK C00006673), A4 (KNApSAcK C00007656), A3 (KNApSAcK C00006836), [Epicatechin-(4beta->8)]4-epicatechin (KNApSAcK C00009109), C 3-Glc-5-Glc (KNApSAcK C00002378), Procyanidin B2 (KNApSAcK C00009077), Epicatechin-(4beta->8)5-epicatechin (KNApSAcK C00002918), Cinnamtannin A1 (KNApSAcK C00009107), C 3-Glc (KNApSAcK C00002374), Cyanidin 3-sophoroside (KNApSAcK C00006658), C 3-Glc-2'-Xyl (KNApSAcK C00006657), (+)-epicatechin (KNApSAcK C00000956), C 3-(6'-Cou)Glc-5-Glc (KNApSAcK C00006819), epicatechin heptamer, Procyanidin C1 (KNApSAcK C00009098), C 3-(2'-Xyl-6'-Cou)Glc (KNApSAcK C00006802), A2 (KNApSAcK C00007655), A6 (KNApSAcK C00007658), A8 (KNApSAcK C00007659), A9 (KNApSAcK C00006838), A5 (KNApSAcK C00007657), A11 (KNApSAcK C00007570), A7 (KNApSAcK C00007660), C 3-(6'-Cou)Glc-5-(6'-Mal)Glc (KNApSAcK C00006824), A10 (KNApSAcK C00007661), Q 3-Ara (KNApSAcK C00005368), 3-O-Methylquercetin (KNApSAcK C00004632), Q 7-Glc (KNApSAcK C00005382), Q 3-Glc-7-Glc (KNApSAcK C00005427), Q 3-(2'-Rha)Glc (KNApSAcK C00005412), Q 3-Rha (KNApSAcK C00005374), Q 3-Rha-7-Glc (KNApSAcK C00005431), Q 3-(6'-Rha)Glc (KNApSAcK C00005413), Q 3-(2'-Rha)Glc-7-Glc (KNApSAcK C00005470), Q 3-Rha-7-Rha (KNApSAcK C00005432), Q 3-Glc (KNApSAcK C00005373), Q 3-(6'-Rha)Glc-7-Rha (KNApSAcK C00005473),
Q 3-Ara-7-Rha (KNApSAcK C00005420), Quercetin (KNApSAcK C00004631), Q 3-Glc-7-Rha (KNApSAcK C00005428), K 3-(6'-Glu)Glu-7-Rha (KNApSAcK C00005234), K 3-Rha-7-Glc (KNApSAcK C00005188), Kaempferol (KEGG Compound C05903), K 3-Gal (KNApSAcK C00005137), K 3-(6'-Cou)Glc (KNApSAcK C00005851), K 3-(6'-Glu)Glu (KNApSAcK C00005166), K 3-Rha (KNApSAcK C00005140), K 3-(2'-Rha)Glc (KNApSAcK C00005167), K 3-(6'-Rha)Glc (KNApSAcK C00005169), K 3-(6'-Rha)Gal (KNApSAcK C00005160), K 3-Glc (KNApSAcK C00005138), K 3-Gal-7-Rha (KNApSAcK C00005178), K 3-Glc-7-Rha (KNApSAcK C00005184), K 3-(6'-(2''-Rha)Rha)Gal (KNApSAcK C00005202), K 3-Glc-7-Glc (KNApSAcK C00005182), K 3-Rha-7-Rha (KNApSAcK C00005189), K 3-Ara (KNApSAcK C00005132), K 3-(2'-Rha)Glc-7-Rha (KNApSAcK C00005237), K 7-Glc (KNApSAcK C00005149), K 3-Ara-7-Rha (KNApSAcK C00005174), K 7-(2'-Rha)Glc (KNApSAcK C00005197), I 3-(2'-Rha)Glc-7-Rha, I 3-Ara-7-Rha (KNApSAcK C00005551), I 3-Ara (KNApSAcK C00005522), I 3-(6'-Rha)Glc (KNApSAcK C00005548), I 3-Rha (KNApSAcK C00005526), I 3-Rha-7-Glc (KNApSAcK C00005558), I 3-Glc (KNApSAcK C00005525), I 3-Glc-7-Rha (KNApSAcK C00005557), I 3-Rha-7-Rha (KNApSAcK C00005559), I 3-(2''Rha)Glc (KNApSAcK C00005547), Isorhamnetin (KNApSAcK C00004635)

References:
- Saito K et al. (2013) The flavonoid biosynthetic pathway in Arabidopsis: structural and genetic diversity. Plant Physiol Biochem. PMID 23473981
- Brazier-Hicks M et al. (2009) The C-glycosylation of flavonoids in cereals. J Biol Chem. PMID 19411659